# The Cytoskeleton-associated Protein 4 (CKAP4) Family (TC 8.A.149)

Transporter Classification Database family. Class 8: Accessory Factors Involved in Transport; subclass 8.A: Auxiliary transport proteins.

8.a.149. The Cytoskeleton-associated Protein 4 (CKAP4) Family Cytoskeleton-associated protein 4 (CKAP4) is a palmitoylated type II transmembrane protein localized to the endoplasmic reticulum (ER). Knockout (KO) of CKAP4 in HeLaS3 cells induced the alterations of mitochondrial structures and increased the number of ER-mitochondria contact sites. To understand the involvement of CKAP4 in mitochondrial functions, the binding proteins of CKAP4 were explored, enabling identification of the mitochondrial porin voltage-dependent anion-selective channel protein2 (VDAC2), which is localized to the outer mitochondrial membrane (Harada et al. 2020). Palmitoylation at Cys(100) of CKAP4 was required for the binding of CKAP4 to VDAC2. In CKAP4 KO cells, the binding of the inositol trisphosphate receptor (IP3R) to VDAC2 was enhanced, the intramitochondrial Ca2+ concentration increased, and the mitochondrial membrane potential decreased. In addition, the CKAP4 KO mutation decreased the oxidative consumption rate, in vitro cancer cell proliferation under low-glucose conditions, and in vivo xenograft tumor formation. The phenotypes were not rescued by a palmitoylation-deficient CKAP4 mutant. Thus, CKAP4 plays a role in maintaining mitochondrial functions by binding to VDAC2 at ER-mitochondria contact sites in a process that requires palmitoylation (Harada et al. 2020).